Regulator: aminoglutethimide
Type: chemical
Organism: Homo sapiens
Identifier: CHEBI:2654

Targets:
- aminoglutethimide (chemical) down-regulates the activity of CYP19A1 by chemical inhibition. PMID 19470632